Curated chemical-gene interactions, Comparative Toxicogenomics Database
Organism: Coturnix japonica

The compound results in increased expression of mRNA:
- RARA, RARB (PMID 12921748)

Compound: Vitamin A (MeSH D014801)
